Curated chemical-gene interactions, Comparative Toxicogenomics Database
Organism: Drosophila melanogaster

Interactions in context:
- GSTD1 protein affects the metabolism of the compound (PMID 12443531)
- GSTD10 protein affects the metabolism of the compound (PMID 12443531)
- GSTD2 protein affects the metabolism of the compound (PMID 12443531)
- GSTD3 protein affects the metabolism of the compound (PMID 12443531)
- GSTD7 protein affects the metabolism of the compound (PMID 12443531)
- GSTD9 protein affects the metabolism of the compound (PMID 12443531)
- GSTE1 protein affects the metabolism of the compound (PMID 12443531)
- GSTS1 protein affects the metabolism of the compound (PMID 11358508)
- SNI protein results in increased chemical synthesis of the compound (PMID 21167142)

Compound: 4-hydroxy-2-nonenal (MeSH C027576)
